Diltiazem
KEGG compound C06958

Properties:
* Formula: C22H26N2O4S
* Exact mass: 414.1613
* Mol weight: 414.5178

Comment:
* Same as: D07845

Cross-references:
* CAS: 42399-41-7
* PubChem: 9173
* ChEBI: 101278
* PDB-CCD: C9F[PDBj]
* NIKKAJI: J16.566B
